# C18orf32
Organism: Homo sapiens
Identifier: Q8TCD1
Protein name: UPF0729 protein C18orf32

Regulation collected from pathway and interaction resources:
FOXP3 (Forkhead box protein P3) regulates transcription of C18orf32 [HTRIdb; PMID 20554955]

Intercellular roles and location: intracellular